Pterin (cpd00538) in ModelSEED biochemistry

formula C6H5N5O, charge 0, mass 163.0; SMILES *c1nc2nc(N)[nH]c(=O)c2nc1*; InChIKey HNXQXTQTPAJEJL-UHFFFAOYSA-N

Synonyms: 2-AMINO-4-HYDROXYPTERIDINE; 2-Amino-4-hydroxypteridine; 2-Amino-4-oxopteridine; 2-amino-4(3H)-pteridinone; 2-amino-4-hydroxypteridine; 2-amino-4-oxopteridine; 2-aminopteridin-4(3H)-one; 2-aminopteridin-4-ol

KEGG C00715; MetaCyc 2-AMINO-4-HYDROXYPTERIDINE, CPD-16478; ChEBI 18265, 73184

Formed in:
- Pterin [outside] <=> Pterin [inside] (rxn38794)
- O2 + 7,8-dihydropterin => H2O2 + Pterin (rxn45512)
Consumed in:
- H2O + Pterin <=> NH3 + Lumazine (rxn02024, EC 3.5.4.11)
- O2 + Pterin => Isoxanthopterin (rxn02025, EC 1.17.3.1)
- O2 + Pterin <=> Isoxanthopterin + UNKNOWN (rxn20634, EC 1.17.3.1)
- O2 + Pterin <=> UNKNOWN + CPD-19402 (rxn43151, EC 1.17.3.1)
- O2 + Pterin <=> Isoxanthopterin + chemical entity (rxn48783)
- H2O + H+ + Pterin <=> NH3 + a 2,4-dihydroxypteridine (rxn50461)